GPI10 (SGD:S000003110)
GO-CAM causal activity model. Organism: Saccharomyces cerevisiae S288C.

Annotated activities:
- GPI10 has alpha-1,2-mannosyltransferase activity [PMID 9639537]
- GPI10 acts in GPI anchor biosynthetic process [PMID 9759715]
Other statements:
- GPI10 (located in endoplasmic reticulum) [PMID 9639537]